Candidate Homo sapiens genes, from OCR of the figure and alias matching: IRF6, NFKB1, NFKB2, REL, RELA, RELB, IL6, IL18, TNF, HM13

Caption: Proposed mechanism of lipopolysaccharide (LPS)-induced neuropathologies in Alzheimer’s disease (AD). AD-associated microbiome composition has increased abundance of lipopolysaccharide (LPS) producing bacteria, including Bacteroides. LPS stimulates enteric microglia to produce Interleukin (IL)-1β, IL-6, and Tumor necrosis factor (TNF)-α, which induces the nuclear factor kappa-B (NF-κB) pathway, therefore upregulating expression of proinflammatory cytokines. Similarly, LPS stimulates the vagus nerve, activating microglia in the brain, thereby promoting neuroinflammation. LPS is able to translocate from the gastrointestinal tract to the circulatory system and stimulate astrocytes. The reduction in blood brain barrier (BBB) integrity allows LPS to cross the BBB and further promote inflammation in the brain.
Paper: Do the Bugs in Your Gut Eat Your Memories? Relationship between Gut Microbiota and Alzheimer’s Disease. Emily M. Borsom, et al. Brain Sci. 2020 Nov;10(11):814. PMC7693835, F1
Pathway figure: Lipopolysaccharide (LPS)-induced neuropathologies in Alzheimer’s disease (AD)
